6-methoxypodophyllotoxin biosynthesis

Source: MetaCyc pathway diagram

Identifier: PWY-5479

Processes:
1. (-)-yatein + O2 + 2-oxoglutarate => CO2 + succinate + H2O + (-)-deoxypodophyllotoxin
   catalysed by: (-)-deoxypodophyllotoxin synthase
2. H+ + O2 + (-)-deoxypodophyllotoxin + NADPH => NADP+ + H2O + β-peltatin
   catalysed by: deoxypodophyllotoxin 6-hydroxylase (inhibited by CO)
3. β-peltatin + SAM => H+ + β-peltatin-A methyl ether + SAH
   catalysed by: SAM:β-peltatin 6-O-methyltransferase (inhibited by β-peltatin)
4. O2 + A(H2) + β-peltatin-A methyl ether => A + 6-methoxypodophyllotoxin + H2O
